Curated chemical-gene interactions, Comparative Toxicogenomics Database
Organism: Caenorhabditis elegans

The compound results in increased expression of mRNA:
- cest-4, clec-52, col-138, col-14, col-49, dpy-13, dpy-2, dpy-4, dpy-5, dpy-7, dpy-9, F59F5.4, rol-6, rol-8, sqt-1, ugt-1, vem-1 (PMID 16168746)

Compound: Clofibrate (MeSH D002994)
